Pathway: LPS core biosynthesis
Organism: Escherichia coli O6:H1 (strain CFT073 / ATCC 700928 / UPEC)

Class: Bacterial outer membrane biogenesis

Member: Phosphoheptose isomerase, gene gmhA (c0372), UniProt P63226, EC 5.3.1.28
  2 D-sedoheptulose 7-phosphate = D-glycero-alpha-D-manno-heptose 7-phosphate + D-glycero-beta-D-manno-heptose 7-phosphate [RHEA:27489]
  Cofactors: Zn(2+)
  Location: Cytoplasm
Member: D-glycero-beta-D-manno-heptose-1,7-bisphosphate 7-phosphatase, gene gmhB (c0241), UniProt Q8FKZ1, EC 3.1.3.82
  D-glycero-beta-D-manno-heptose 1,7-bisphosphate + H2O = D-glycero-beta-D-manno-heptose 1-phosphate + phosphate [RHEA:28518]
  Cofactors: Mg(2+), Zn(2+)
  Location: Cytoplasm
  Function: Converts the D-glycero-beta-D-manno-heptose 1,7-bisphosphate intermediate into D-glycero-beta-D-manno-heptose 1-phosphate by removing the phosphate group at the C-7 position.
Member: ADP-L-glycero-D-manno-heptose-6-epimerase, gene hldD (c4445), UniProt Q8FCA0, EC 5.1.3.20
  ADP-D-glycero-beta-D-manno-heptose = ADP-L-glycero-beta-D-manno-heptose [RHEA:17577]
  Cofactors: NADP(+)
Member: Bifunctional protein HldE, gene hldE (c3800), UniProt Q8FDH5, EC 2.7.1.167, 2.7.7.70
  D-glycero-beta-D-manno-heptose 7-phosphate + ATP = D-glycero-beta-D-manno-heptose 1,7-bisphosphate + ADP + H(+) [RHEA:27473]
  D-glycero-beta-D-manno-heptose 1-phosphate + ATP + H(+) = ADP-D-glycero-beta-D-manno-heptose + diphosphate [RHEA:27465]
  Function: Catalyzes the phosphorylation of D-glycero-D-manno-heptose 7-phosphate at the C-1 position to selectively form D-glycero-beta-D-manno-heptose-1,7-bisphosphate.
  Function: Catalyzes the ADP transfer from ATP to D-glycero-beta-D-manno-heptose 1-phosphate, yielding ADP-D-glycero-beta-D-manno-heptose.
Member: 3-deoxy-D-manno-octulosonic acid transferase, gene waaA (c4457), UniProt P0AC76, EC 2.4.99.12, 2.4.99.13
  lipid IVA (E. coli) + CMP-3-deoxy-beta-D-manno-octulosonate = alpha-Kdo-(2->6)-lipid IVA (E. coli) + CMP + H(+) [RHEA:28066]
  alpha-Kdo-(2->6)-lipid IVA (E. coli) + CMP-3-deoxy-beta-D-manno-octulosonate = alpha-Kdo-(2->4)-alpha-Kdo-(2->6)-lipid IVA (E. coli) + CMP + H(+) [RHEA:28062]
  Location: Cell inner membrane; Single-pass membrane protein; Cytoplasmic side
